MNXR197000: reaction in the MetaNetX namespace

Reaction: NADH (MNXM10) + 4,5-dehydro-L-arginine (MNXM1368580) + H(+) (MNXM1) = L-arginine (MNXM739527) + NAD(+) (MNXM8)
Mass and charge balanced.

The same reaction in each source database:
- ModelSEED rxn43899: NAD + L-Arginine = NADH + H+ + 4,5-dehydro-L-arginine
